Bax (MGI:MGI:99702)
Organism: Mus musculus
Type: Gene Ontology causal activity model

Annotated activities:
- Bax has identical protein binding; input Bcl2 [PMID 10582606]
- Bax has identical protein binding; input Bax [PMID 12925707, PMID 8631771]
- Bax acts causally upstream of or within positive regulation of apoptotic process (occurs in crypt of lieberkuhn) [PMID 15578100]
- Bax acts causally upstream of or within leukocyte homeostasis (occurs in blood) [PMID 15967824]
- Bax acts causally upstream of or within obsolete cellular response to organic substance [PMID 12606450]
- Bax acts causally upstream of or within spermatogenesis [PMID 10894153, PMID 11906913, PMID 7569956]
- Bax acts causally upstream of or within sex differentiation [PMID 15342910]
- Bax acts causally upstream of or within male gonad development (results in development of seminiferous tubule) [PMID 9241272]
- Bax acts causally upstream of or within positive regulation of neuron apoptotic process (occurs in telencephalon) [PMID 11150333, PMID 9096145]
- Bax acts causally upstream of or within apoptotic process involved in embryonic digit morphogenesis (occurs in interdigital region between hindlimb digits 1 and 2) [PMID 15967824]
- Bax acts causally upstream of or within obsolete positive regulation of cysteine-type endopeptidase activity (input Casp12) [PMID 12847083, PMID 15776018]
- Bax acts causally upstream of or within positive regulation of apoptotic process (occurs in ovary follicle) [PMID 9988273]
- Bax acts causally upstream of or within post-embryonic camera-type eye morphogenesis [PMID 15955981]
- Bax acts causally upstream of or within retina development in camera-type eye (results in development of retina inner nuclear layer) [PMID 9699561]
- Bax acts causally upstream of or within intrinsic apoptotic signaling pathway in response to DNA damage (occurs in thymus; occurs in thymocyte) [PMID 15967824]
- Bax acts causally upstream of or within negative regulation of fibroblast proliferation [PMID 12952892]
- Bax acts causally upstream of or within ectopic germ cell programmed cell death (occurs in primordial germ cell of gonad; occurs in primordial germ cell) [PMID 14660547, PMID 17107997]
- Bax acts causally upstream of or within myeloid cell homeostasis (occurs in bone marrow; acts on population of myeloid lineage restricted progenitor cell) [PMID 15967824]
- Bax acts causally upstream of or within obsolete positive regulation of cysteine-type endopeptidase activity (occurs in olfactory epithelium) [PMID 14561915]
- Bax acts causally upstream of or within regulation of nitrogen utilization [PMID 9241272]
- Bax acts causally upstream of or within positive regulation of neuron apoptotic process [PMID 10762311, PMID 17192424]
- Bax acts causally upstream of or within apoptotic process involved in embryonic digit morphogenesis (occurs in interdigital region between hindlimb digits 3 and 4) [PMID 15967824]
- Bax acts causally upstream of or within intrinsic apoptotic signaling pathway in response to endoplasmic reticulum stress (occurs in fibroblast) [PMID 12847083, PMID 15776018]
- Bax acts causally upstream of or within DNA damage response [PMID 12952892]
- Bax acts causally upstream of or within positive regulation of apoptotic process (occurs in stomach epithelium) [PMID 17068116]
- Bax acts causally upstream of or within positive regulation of neuron apoptotic process (occurs in hippocampus CA3) [PMID 9454852]
- Bax acts causally upstream of or within homeostasis of number of cells within a tissue (occurs in bed nucleus of stria terminalis) [PMID 15342910]
- Bax acts causally upstream of or within spermatid differentiation (occurs in seminiferous tubule; results in acquisition of features of spermatid) [PMID 16270031]
- Bax acts causally upstream of or within positive regulation of neuron apoptotic process (occurs in superior cervical ganglion) [PMID 10683286]
- Bax acts causally upstream of or within positive regulation of developmental pigmentation [PMID 9241272]
- Bax acts causally upstream of or within negative regulation of apoptotic signaling pathway [PMID 18436203]
- Bax acts causally upstream of or within positive regulation of neuron apoptotic process (occurs in hippocampus CA2) [PMID 9454852]
- Bax acts causally upstream of or within apoptotic process involved in embryonic digit morphogenesis (occurs in interdigital region between forelimb digits 4 and 5) [PMID 15967824]
- Bax acts causally upstream of or within mitochondrial fusion [PMID 16893972, PMID 17035996]
- Bax acts causally upstream of or within neuron apoptotic process (occurs in spinal cord; occurs in motor neuron) [PMID 12917363]
- Bax acts causally upstream of or within cerebral cortex development (results in development of bed nucleus of stria terminalis) [PMID 15342910]
- Bax acts causally upstream of or within obsolete regulation of cysteine-type endopeptidase activity [PMID 14507967]
- Bax acts causally upstream of or within apoptotic process involved in embryonic digit morphogenesis (occurs in interdigital region between forelimb digits 3 and 4) [PMID 15967824]
- Bax acts causally upstream of or within positive regulation of apoptotic process (occurs in primordial germ cell of gonad) [PMID 17107997]
- Bax acts causally upstream of or within homeostasis of number of cells (occurs in taste bud) [PMID 10931486]
- Bax acts causally upstream of or within extrinsic apoptotic signaling pathway in absence of ligand (occurs in thymus; occurs in thymocyte) [PMID 15967824]
- Bax acts causally upstream of or within apoptotic mitochondrial changes [PMID 12925707]
- Bax acts causally upstream of or within positive regulation of neuron apoptotic process (occurs in dentate gyrus) [PMID 10639175, PMID 10744634, PMID 15590937]
- Bax acts causally upstream of or within positive regulation of neuron apoptotic process (occurs in cerebellum) [PMID 10639175, PMID 10884318]
- Bax acts causally upstream of or within response to wounding [PMID 14507967]
- Bax acts causally upstream of or within leukocyte homeostasis (occurs in hemolymphoid system) [PMID 11163212]
- Bax acts causally upstream of or within positive regulation of neuron apoptotic process (occurs in facial nucleus) [PMID 8816704]
- Bax acts causally upstream of or within cell population proliferation (occurs in liver; acts on population of hepatocyte) [PMID 9176392]
- Bax acts causally upstream of or within positive regulation of neuron apoptotic process (occurs in retina ganglion cell layer) [PMID 16103918, PMID 9699561]
- Bax acts causally upstream of or within intrinsic apoptotic signaling pathway by p53 class mediator [PMID 10479688]
- Bax acts causally upstream of or within extrinsic apoptotic signaling pathway via death domain receptors [PMID 10597216]
- Bax acts causally upstream of or within regulation of mitochondrial membrane permeability involved in apoptotic process [PMID 14963330, PMID 23744079]
- Bax acts causally upstream of or within release of cytochrome c from mitochondria [PMID 12925707, PMID 14614769, PMID 14623868, PMID 14963330, PMID 17052454, PMID 9560217]
- Bax acts causally upstream of or within germ cell development (results in development of spermatogonium) [PMID 10894153]
- Bax acts causally upstream of or within thymocyte apoptotic process [PMID 15967824]
- Bax acts causally upstream of or within apoptotic process involved in embryonic digit morphogenesis (occurs in interdigital region between forelimb digits 2 and 3) [PMID 15967824]
- Bax acts causally upstream of or within positive regulation of apoptotic process [PMID 11146002, PMID 11906913, PMID 15753097, PMID 8798452, PMID 9056387, PMID 9241272]
- Bax acts causally upstream of or within odontogenesis of dentin-containing tooth [PMID 15967824]
- Bax acts causally upstream of or within post-embryonic development [PMID 9241272]
- Bax acts causally upstream of or within retina development in camera-type eye (results in development of optic nerve) [PMID 9699561]
- Bax acts causally upstream of or within neuron apoptotic process [PMID 10479688, PMID 10618441, PMID 10762311, PMID 11226327, PMID 14623868]
- Bax acts causally upstream of or within apoptotic process involved in embryonic digit morphogenesis (occurs in interdigital region between hindlimb digits 2 and 3) [PMID 15967824]
- Bax acts causally upstream of or within positive regulation of neuron apoptotic process (occurs in optic nerve) [PMID 9699561]
- Bax acts causally upstream of or within response to ionizing radiation [PMID 10639175, PMID 15578100]
- Bax acts causally upstream of or within B cell negative selection [PMID 16055554]
- Bax acts causally upstream of or within regulation of mitochondrial membrane permeability involved in programmed necrotic cell death (occurs in fibroblast) [PMID 22493254]
- Bax acts causally upstream of or within apoptotic process involved in embryonic digit morphogenesis (occurs in interdigital region between hindlimb digits 4 and 5) [PMID 15967824]
- Bax acts causally upstream of or within response to gamma radiation (occurs in stomach epithelium) [PMID 17068116]
- Bax acts causally upstream of or within mitochondrial outer membrane permeabilization involved in programmed cell death (part of apoptotic process) [PMID 12952892]
- Bax acts causally upstream of or within homeostasis of number of cells within a tissue (occurs in cerebellum Purkinje cell layer) [PMID 11413548]
- Bax acts causally upstream of or within B cell homeostatic proliferation [PMID 7569956]
- Bax acts causally upstream of or within hypothalamus development (results in development of hypothalamus periventricular zone) [PMID 15342910]
- Bax acts causally upstream of or within extrinsic apoptotic signaling pathway in absence of ligand [PMID 15680329]
- Bax acts causally upstream of or within obsolete positive regulation of cysteine-type endopeptidase activity [PMID 10479688, PMID 11836241, PMID 9560217]
- Bax acts causally upstream of or within positive regulation of apoptotic process (occurs in urachus) [PMID 16571598]
- Bax acts causally upstream of or within positive regulation of neuron apoptotic process (occurs in dorsal root ganglion) [PMID 9454852]
- Bax acts causally upstream of or within homeostasis of number of cells (occurs in brain ventricular layer) [PMID 11163212]
- Bax acts causally upstream of or within glycosphingolipid metabolic process (occurs in testis) [PMID 18308723]
- Bax acts causally upstream of or within positive regulation of neuron apoptotic process (occurs in parietal cortex) [PMID 14502238]
- Bax acts causally upstream of or within obsolete positive regulation of cysteine-type endopeptidase activity (occurs in CNS neuron (sensu Vertebrata); input Casp3) [PMID 14502238]
- Bax acts causally upstream of or within not regulation of mitochondrial membrane potential [PMID 14614769]
- Bax acts causally upstream of or within mitochondrion organization [PMID 20671748]
- Bax acts causally upstream of or within response to salt stress (occurs in metanephros) [PMID 16571598]
- Bax acts causally upstream of or within neuron apoptotic process (occurs in superior cervical ganglion; occurs in neuron) [PMID 11717344]
- Bax acts causally upstream of or within intrinsic apoptotic signaling pathway in response to DNA damage [PMID 12952892, PMID 15901672]
- Bax acts causally upstream of or within apoptotic process involved in blood vessel morphogenesis (occurs in eye) [PMID 15955981]
- Bax acts causally upstream of or within neuron migration (occurs in dentate gyrus hilus; results in movement of CNS neuron (sensu Vertebrata)) [PMID 15590937]
- Bax acts causally upstream of or within T cell homeostatic proliferation (acts on population of common lymphoid progenitor) [PMID 9241272]
- Bax acts causally upstream of or within response to toxic substance [PMID 9454845]
- Bax acts causally upstream of or within apoptotic process involved in embryonic digit morphogenesis (occurs in interdigital region between forelimb digits 1 and 2) [PMID 15967824]
- Bax acts causally upstream of or within ovarian follicle development (results in development of ovary follicle) [PMID 17244737]
- Bax acts causally upstream of or within vagina development (results in development of vagina) [PMID 11163212]
- Bax acts causally upstream of or within T cell homeostatic proliferation [PMID 7569956]
- Bax acts causally upstream of or within male gonad development (results in development of testis) [PMID 16270031]
- Bax acts causally upstream of or within ovarian follicle development (results in development of ovary primordial follicle) [PMID 10894153]
- Bax acts causally upstream of or within positive regulation of extrinsic apoptotic signaling pathway in absence of ligand [PMID 8358790]
- Bax acts causally upstream of or within regulation of mammary gland epithelial cell proliferation [PMID 10363969]
- Bax acts causally upstream of or within myeloid cell homeostasis (occurs in blood; acts on population of myeloid cell) [PMID 15967824]
- Bax acts causally upstream of or within B cell homeostasis (acts on population of B cell) [PMID 16055554]
- Bax acts causally upstream of or within fertilization [PMID 10894153]
- Bax acts causally upstream of or within cellular response to UV (occurs in fibroblast) [PMID 14963330]
- Bax acts causally upstream of or within homeostasis of number of cells within a tissue (occurs in hypothalamus periventricular zone) [PMID 15342910]
- Bax acts causally upstream of or within apoptotic process [PMID 10201940, PMID 9560217]
- Bax acts causally upstream of or within development of animal secondary sexual characteristics [PMID 15944391]
- Bax acts causally upstream of or within regulation of cell cycle (occurs in B cell) [PMID 16055554]
- Bax acts causally upstream of or within blood vessel remodeling [PMID 15955981]
- Bax acts causally upstream of or within positive regulation of calcium ion transport into cytosol [PMID 15613488]
- Bax acts causally upstream of or within B cell homeostasis (occurs in bone marrow; acts on population of B cell) [PMID 15967824]
- Bax acts causally upstream of or within nervous system development [PMID 12810599]
- Bax acts causally upstream of or within retina development in camera-type eye (results in development of retina ganglion cell layer) [PMID 9699561]
- Bax acts causally upstream of or within negative regulation of peptidyl-serine phosphorylation [PMID 15613488]
- Bax acts causally upstream of or within positive regulation of mitochondrial membrane permeability involved in apoptotic process [PMID 15967824]
- Bax acts causally upstream of or within positive regulation of intrinsic apoptotic signaling pathway [PMID 14502238]
- Bax acts causally upstream of or within Sertoli cell proliferation [PMID 11784036]
- Bax acts causally upstream of or within negative regulation of neuron apoptotic process [PMID 8625820]
- Bax acts causally upstream of or within retinal cell programmed cell death (occurs in optic cup) [PMID 14517994]
- Bax acts causally upstream of or within retinal cell programmed cell death (occurs in retina) [PMID 14517994]
- Bax acts causally upstream of or within neuron apoptotic process (occurs in trigeminal nucleus) [PMID 17077143]
- Bax acts causally upstream of or within positive regulation of neuron apoptotic process (occurs in retina inner nuclear layer) [PMID 9699561]
- Bax acts causally upstream of or within kidney development [PMID 9241272]
- Bax acts causally upstream of or within positive regulation of release of sequestered calcium ion into cytosol [PMID 15947791]
- Bax acts causally upstream of or within negative regulation of cell population proliferation [PMID 10762311]
- Bax acts causally upstream of or within positive regulation of neuron apoptotic process (occurs in spinal cord) [PMID 15944391]
- Bax acts causally upstream of or within positive regulation of neuron apoptotic process (occurs in trigeminal ganglion) [PMID 9454852]
- Bax acts causally upstream of or within positive regulation of neuron apoptotic process (occurs in pons) [PMID 15869495]
- Bax acts causally upstream of or within limb morphogenesis [PMID 11163212]
- Bax acts causally upstream of or within positive regulation of neuron apoptotic process (occurs in main olfactory bulb granule cell layer) [PMID 15947791]
- Bax acts causally upstream of or within regulation of neuron apoptotic process [PMID 19029045]
- Bax acts causally upstream of or within neuron apoptotic process (occurs in spinal cord; occurs in interneuron) [PMID 15574493]
- Bax acts causally upstream of or within cell population proliferation (acts on population of neuron) [PMID 10762311]
- Bax acts causally upstream of or within neuron migration (occurs in dentate gyrus granule cell layer; results in movement of CNS neuron (sensu Vertebrata)) [PMID 15590937]
- Bax acts causally upstream of or within positive regulation of neuron apoptotic process (occurs in vestibulo-cochlear ganglion) [PMID 9454852]
- Bax acts causally upstream of or within apoptotic process involved in blood vessel morphogenesis (occurs in blood vessel) [PMID 15955981]
- Bax acts causally upstream of or within positive regulation of apoptotic process (occurs in embryo) [PMID 10995754]
- Bax acts causally upstream of or within negative regulation of endoplasmic reticulum calcium ion concentration (occurs in fibroblast) [PMID 15613488]
- Bax acts causally upstream of or within response to axon injury [PMID 16103918]
- Bax acts causally upstream of or within B cell apoptotic process (occurs in B cell) [PMID 16055554]
- Bax acts causally upstream of or within DNA damage response (occurs in neuron) [PMID 9454845]
- Bax acts causally upstream of or within positive regulation of B cell apoptotic process [PMID 11604501]
- Bax acts causally upstream of or within apoptotic signaling pathway [PMID 12925707, PMID 14507967]
- Bax acts causally upstream of or within positive regulation of apoptotic process involved in mammary gland involution [PMID 10363969]
- Bax has protein binding; input Bid [PMID 8918887]
- Bax has protein binding; input Bcl2l1 [PMID 7650488, PMID 7834748, PMID 8798452]
- Bax has protein binding; input Mfn2 [PMID 20671748]
- Bax has protein binding; input Sh3glb1 [PMID 16227588]
- Bax has protein binding; input Mfn1 [PMID 20671748]
- Bax has protein binding; input Bcl2 [PMID 11226327]
Other statements:
- Bax (located in cytoplasm (part of T cell)) [PMID 15528359]
- Bax (located in cytoplasm (part of circumvallate papillae; part of taste receptor cell)) [PMID 10931486]
- Bax (located in cytoplasm (part of fibroblast)) [PMID 16469926]
- Bax (located in cytoplasm (part of heart ventricle)) [PMID 10486519]
- Bax (located in cytoplasm (part of substantia nigra pars compacta)) [PMID 11226327]
- Bax (located in cytoplasm) [PMID 10464378]
- Bax (located in cytosol (part of fibroblast)) [PMID 12847083]
- Bax (located in cytosol (part of liver; part of hepatocyte)) [PMID 11369777]
- Bax (located in cytosol (part of sympathetic nervous system; part of neuron)) [PMID 11980919]
- Bax (located in cytosol) [PMID 11864976]
- Bax (located in cytosol) [PMID 12925707]
- Bax (located in cytosol) [PMID 15304216]
- Bax (located in cytosol) [PMID 15989966]
- Bax (located in cytosol) [PMID 16227588]
- Bax (located in cytosol) [PMID 19139267]
- Bax (located in cytosol) [PMID 9553144]
- Bax (located in endoplasmic reticulum (part of fibroblast)) [PMID 12847083]
- Bax (located in intracellular anatomical structure (part of chondrocyte)) [PMID 9008714]
- Bax (located in intracellular anatomical structure) [PMID 11146504]
- Bax (located in membrane) [PMID 8358790]
- Bax (located in mitochondrial membrane (part of hepatocyte; part of liver)) [PMID 11369777]
- Bax (located in mitochondrial membrane (part of sympathetic nervous system; part of neuron)) [PMID 11980919]
- Bax (located in mitochondrial membrane) [PMID 14614769]
- Bax (located in mitochondrial outer membrane) [PMID 12910269]
- Bax (located in mitochondrial outer membrane) [PMID 12925707]
- Bax (located in mitochondrial outer membrane) [PMID 16227588]
- Bax (located in mitochondrion (part of T cell)) [PMID 15528359]
- Bax (located in mitochondrion (part of brain)) [PMID 14651853]
- Bax (located in mitochondrion (part of fibroblast)) [PMID 12847083]
- Bax (located in mitochondrion (part of fibroblast)) [PMID 16469926]
- Bax (located in mitochondrion (part of liver)) [PMID 14651853]
- Bax (located in mitochondrion (part of liver; part of hepatocyte)) [PMID 11369777]
- Bax (located in mitochondrion (part of metanephros)) [PMID 14651853]
- Bax (located in mitochondrion) [PMID 11864976]
- Bax (located in mitochondrion) [PMID 15304216]
- Bax (located in mitochondrion) [PMID 18614015]
- Bax (located in mitochondrion) [PMID 19139267]
- Bax (located in mitochondrion) [PMID 20671748]